Reduction, the ratio of 17beta-estradiol/11-Keto Testosterone in plasma leads to Increase, Gonadotropins concentration in plasma
Key event relationship 3393, AOP-Wiki
Upstream event: Reduction, the ratio of 17beta-estradiol/11-Keto Testosterone in plasma
Downstream event: Increase, Gonadotropins concentration in plasma

Part of:
- Androgen receptor agonism leading to reproduction dysfunction （in zebrafish） (AOP 496)